EC 3.4.11.2: membrane alanyl aminopeptidase (BRENDA) (part 9 of 21)
Reaction: Release of an N-terminal amino acid, Xaa-/-Yaa- from a peptide, amide or arylamide. Xaa is preferably Ala, but may be most amino acids including Pro (slow action). When a terminal hydrophobic residue is followed by a prolyl residue, the two may be released as an intact Xaa-Pro dipeptide

Inhibitors (-) (continued):
- ethyl D-cysteinate (strong, competitive inhibition, IC50: 350 nM); Homo sapiens [Xu 2005]
- ezetimibe; Homo sapiens [Mina-Osorio 2008]
- Fe3+ (39.9% residual activity in the presence of 1 mM; 60.1% inhibition at 1 mM); Bos taurus [Migita 2006]
- flavone (5% inhibition at 1 mM); Homo sapiens [Bauvois 2003]
- flavone-8-acetic acid (30% inhibition at 1 mM); Homo sapiens [Bauvois 2003]
- flavone-8-acetic acid derivatives; Homo sapiens [Bauvois 2006]
- geraniol (7.6% inhibition at 0.03 mM); Homo sapiens [Morikawa 2008b]
- geranyl-2,4-dihydroxy-6-phenylbenzoate (89.4% inhibition at 0.03 mM); Homo sapiens [Morikawa 2008b]
- glutamine; Homo sapiens [Lalu 1986]
- glycyl-N1-[(2R)-2-amino-3-phenylpropyl]-L-cysteinamide hydrochloride; Homo sapiens [Shang 2009]
- glycyl-N1-[(2R)-2-amino-3-phenylpropyl]-L-leucinamide hydrochloride; Homo sapiens [Shang 2009]
- H-(R)-beta2-homo-Val-Tyr-Ile-His-Pro-beta3-homo-Phe-OH (low potency inhibitor); Homo sapiens [Lukaszuk 2008]
- H-(R)-beta2-homo-Val-Tyr-Ile-His-Pro-Phe-OH (low potency inhibitor); Homo sapiens [Lukaszuk 2008]
- H-(S)-beta2-homo-Val-Tyr-Ile-His-Pro-Phe-OH (low potency inhibitor); Homo sapiens [Lukaszuk 2008]
- H-beta2-homo-Leu-Tyr-Ile-His-Pro-beta3-homo-Phe-OH (low potency inhibitor); Homo sapiens [Lukaszuk 2008]
- H-beta2-homo-Nle-Tyr-Ile-His-Pro-Phe-OH (low potency inhibitor); Homo sapiens [Lukaszuk 2008]
- H-beta3-homo-Val-Tyr-Ile-His-Pro-Phe-OH (low potency inhibitor); Homo sapiens [Lukaszuk 2008]
- H-Val-beta2-homo-Tyr-Ile-His-Pro-Phe-OH (low potency inhibitor); Homo sapiens [Lukaszuk 2008]
- H-Val-beta3-homo-Tyr-Ile-His-Pro-Phe-OH (low potency inhibitor); Homo sapiens [Lukaszuk 2008]
- H-Val-Tyr-beta2-homo-Leu-His-Pro-Phe-OH (low potency inhibitor); Homo sapiens [Lukaszuk 2008]
- H-Val-Tyr-beta3-homo-Ile-His-Pro-Phe-OH (low potency inhibitor); Homo sapiens [Lukaszuk 2008]
- H-Val-Tyr-Ile-beta3-homo-His-Pro-Phe-OH (low potency inhibitor); Homo sapiens [Lukaszuk 2008]
- H-Val-Tyr-Ile-His-(R)-beta2-homo-Pro-Phe-OH (low potency inhibitor); Homo sapiens [Lukaszuk 2008]
- H-Val-Tyr-Ile-His-beta3-homo-Pro-Phe-OH (low potency inhibitor); Homo sapiens [Lukaszuk 2008]
- H-Val-Tyr-Ile-His-Pro-beta2-homo-Pro-Phe-OH (low potency inhibitor); Homo sapiens [Lukaszuk 2008]
- H-Val-Tyr-Ile-His-Pro-beta3-homo-Phe-OH (low potency inhibitor); Homo sapiens [Lukaszuk 2008]
- H-Val-Tyr-Ile-His-Pro-Phe-OH (low potency inhibitor); Homo sapiens [Lukaszuk 2008]
- Hg2+; Escherichia coli [Yoshimoto 1988]
- Hg2+ (1 mM, complete inhibition); Brucella melitensis [Contreras-Rodriguez 2006]
- Hg2+ (71% inhibition at 1 mM); Homo sapiens [Huang 1997]
- Hg2+ (complete inhibition at 1 mM); Brucella melitensis [Contreras-Rodriguez 2003]
- hydroxamate RB 38A; Sus scrofa [Luciani 1998]
- icatibant; Homo sapiens [Mina-Osorio 2008]
- iodoacetamide (9-11% inhibition at 2 mM); Lactococcus lactis [Exterkate 1992]
- iodoacetamide (IC50: 0.098 mM, kidney enzyme); Homo sapiens [Lendeckel 2004]
- iodoacetate (38.8% residual activity in the presence of 10 mM); Bos taurus [Migita 2006]
- iodoacetic acid (100% inhibition at 2 mM); Lactococcus lactis [Exterkate 1992]
- iodoacetic acid (61.2% inhibition at 10 mM); Bos taurus [Migita 2006]
- iodoacetic acid (83% inhibition at 1 mM); Streptococcus salivarius [Midwinter R.G.; Pritchard 1994]
- isothiochroman-3-one; Sus scrofa [Albrecht 2006]
- K+ (17.7% inhibition at 1 mM; 82.3% residual activity in the presence of 1 mM); Bos taurus [Migita 2006]
- kaempferol (13.7% inhibition at 0.03 mM); Homo sapiens [Morikawa 2008a]
- kaempferol 3-O-beta -D-glucopyranosyl-(1-'4)-a -L-rhamnopyranosyl-7-O-alpha -L-rhamnopyranoside (13.8% inhibition at 0.03 mM); Homo sapiens [Morikawa 2008a]
- kaempferol 3-O-beta-D-(3''-acetylglucopyranosyl)-7-O-alpha-L-2'''-O-[(S)-2-methylbutanoyl]rhamnopyranoside (16.4% inhibition at 0.03 mM); Homo sapiens [Morikawa 2009]
- kaempferol 3-O-beta-D-(3''-O-acetylglucopyranocyl)-7-O-alpha-L-3'''-O-[(S)-2-methylbutanoyl]rhamnopyranoside (23.7% inhibition at 0.03 mM); Homo sapiens [Morikawa 2009]
- kaempferol 3-O-beta-D-(3''-O-acetylglucopyranosyl)-7-O-alpha-L-(2'''-O-isobutyryl)rhamnopyranoside (21.7% inhibition at 0.03 mM); Homo sapiens [Morikawa 2009]
- kaempferol 3-O-beta-D-glucopyranoside (31.7% inhibition at 0.03 mM); Homo sapiens [Morikawa 2008a]
- kaempferol 3-O-beta-D-glucopyranosyl-7-O-(3''-O-isobutyryl)rhamnopyranoside (26.9% inhibition at 0.03 mM); Homo sapiens [Morikawa 2009]
- kaempferol 3-O-beta-D-glucopyranosyl-7-O-alpha-L-rhamnopyranoside (19.1% inhibition at 0.03 mM); Homo sapiens [Morikawa 2008a]
- kaempferol 7-O-alpha-L-rhamnopyranoside (12.5% inhibition at 0.03 mM); Homo sapiens [Morikawa 2008a]
- KCN; Homo sapiens [Bauvois 2006]
- Kelatorphan; Homo sapiens [Bauvois 2006]
- L-Ala (at micromolar concentrations); Homo sapiens [Bauvois 2006]
- L-alanyl-N1-[(2R)-2-amino-3-phenylpropyl]-L-leucinamide hydrochloride; Homo sapiens [Shang 2009]
- L-Arg (at micromolar concentrations); Homo sapiens [Bauvois 2006]
- L-cysteinyl-N-[(2R)-2-amino-3-phenylpropyl]-L-phenylalaninamide hydrochloride; Homo sapiens [Shang 2009]
- L-cysteinyl-N1-[(2R)-2-amino-3-phenylpropyl]-L-cysteinamide hydrochloride; Homo sapiens [Shang 2009]
- L-Glu (at micromolar concentrations); Homo sapiens [Bauvois 2006]
- L-iso-glutamine inhibitors (diverse derivatives, IC50 of 0.016-0.053 mM); Homo sapiens [Xu 2005]
- L-isoleucyl-N1-[(2R)-2-amino-3-phenylpropyl]-L-cysteinamide hydrochloride; Homo sapiens [Shang 2009]
- L-isoleucyl-N1-[(2R)-2-amino-3-phenylpropyl]-L-leucinamide hydrochloride; Homo sapiens [Shang 2009]
- L-isoleucyl-N1-[(2R)-2-amino-3-phenylpropyl]-L-phenylalaninamide hydrochloride; Homo sapiens [Shang 2009]
- L-Leu (poor inhibitor); Sus scrofa [Grzywa 2010b]
- L-leucyl-N1-[(2R)-2-amino-3-phenylpropyl]-L-leucinamide hydrochloride; Homo sapiens [Shang 2009]
- L-leucyl-N1-[(2R)-2-amino-3-phenylpropyl]-L-phenylalaninamide hydrochloride; Homo sapiens [Shang 2009]
- L-leucyl-N1-[(2R)-2-amino-3-phenylpropyl]-Lcysteinamide hydrochloride; Homo sapiens [Shang 2009]
- L-Lys-L-Lys-[Hyp3, CpG5, D-Tic7, CpG8]des-Arg9-bradykinin (competitive to L-Ala-4-nitroanilide); Homo sapiens, Oryctolagus cuniculus [Gera 2006]
- L-lysyl-N1-[(2R)-2-amino-3-phenylpropyl]-L-cysteinamide hydrochloride; Homo sapiens [Shang 2009]
- L-lysyl-N1-[(2R)-2-amino-3-phenylpropyl]-L-phenylalaninamide hydrochloride; Homo sapiens [Shang 2009]
- L-Met (at micromolar concentrations); Homo sapiens [Bauvois 2006]
- L-methionyl-N-[(2R)-2-amino-3-phenylpropyl]-L-phenylalaninamide hydrochloride; Homo sapiens [Shang 2009]
- L-methionyl-N1-[(2R)-2-amino-3-phenylpropyl]-L-cysteinamide hydrochloride; Homo sapiens [Shang 2009]
- L-methionyl-N1-[(2R)-2-amino-3-phenylpropyl]-L-leucinamide hydrochloride; Homo sapiens [Shang 2009]
- L-ornithyl-N1-[(2R)-2-amino-3-phenylpropyl]-L-cysteinamide hydrochloride; Homo sapiens [Shang 2009]
- L-Phe (poor inhibitor); Sus scrofa [Grzywa 2010b]
- L-phenylalanyl-N-[(2R)-2-amino-3-phenylpropyl]-L-phenylalaninamide; Homo sapiens [Shang 2009]
- L-phenylalanyl-N-[(2R)-2-amino-3-phenylpropyl]-L-phenylalaninamide hydrochloride; Sus scrofa [Shang 2008b]
- L-phenylalanyl-N1-[(2R)-2-amino-3-phenylpropyl]-L-cysteinamide hydrochloride; Homo sapiens [Shang 2009]
- L-tyrosyl-N1-[(2R)-2-amino-3-phenylpropyl]-L-leucinamide hydrochloride; Homo sapiens [Shang 2009]
- L-Val-L-Tyr-L-Ile-2-aminomethylphenylacetic acid inhibits both IRAP, EC 3.4.11.2, and aminopeptidase N and induces proliferation of stem cells at low concentrations; Homo sapiens [Axen 2007]
- L-valyl-N-[(2R)-2-amino-3-phenylpropyl]-L-phenylalaninamide hydrochloride; Homo sapiens [Shang 2009]
- L-valyl-N1-[(2R)-2-amino-3-phenylpropyl]-L-cysteinamide hydrochloride; Homo sapiens [Shang 2009]
- lapstatin; Homo sapiens, Sus scrofa [Bauvois 2006, Wang 2008, Zhang 2008b]
- lapstatin (natural competitive inhibitor from Streptomyces sp., IC50: 0.0005 mM); Homo sapiens [Xu 2005]
- Leu (at micromolar concentrations); Homo sapiens [Bauvois 2006]
- leucine; Homo sapiens, Escherichia coli [Lalu 1986, McCaman 1982]
- leuhistin; Sus scrofa, Homo sapiens [Wang 2008, Mina-Osorio 2008]
- leuhistin (100% inhibition at 0.1 mM); Homo sapiens [Huang 1997]
- leuhistin (from Bacillus letraosporus strain BM156-14F1, competitive, modulates cell growth and maturation, overview); Homo sapiens [Bauvois 2006]
- leuhistin (natural inhibitor isolated from Bacilus laterosporus strain BMI156-14F1, strong, competitive inhibition); Homo sapiens [Xu 2005]
- leupeptin (24% inhibition at 0.1 mM); Homo sapiens [Tokioka-Terao 1984]
- luteolin (60.2% inhibition at 0.03 mM); Homo sapiens [Morikawa 2008a]
- LVV-hemorphin 7; Homo sapiens [Demaegdt 2006]
- LVV-hemorphin-7; Homo sapiens [Mina-Osorio 2008]
- Metal chelating agents; Sus scrofa [Turner 2004]
- metal chelators (strong inhibition); Cavia porcellus [Krstanovic 2006]
- methanol; Heterodera glycines [Masler 2004]
- Methicillin (Ki: 4.61 mM); Homo sapiens [McClellan 1980]
- methionine; Homo sapiens [Lalu 1986]
- methionine (79% inhibition at 5 mM); Homo sapiens [Tokioka-Terao 1984]
- methyl (2S)-1-(methylsulfonyl)-4-oxopyrrolidine-2-carboxylate; Homo sapiens [Zhang 2008b]
- methyl (2S)-1-[(4-methylphenyl)sulfonyl]-4-oxopyrrolidine-2-carboxylate; Homo sapiens [Zhang 2008b]
- methyl (2S)-4-oxo-1-(phenylsulfonyl)pyrrolidine-2-carboxylate; Homo sapiens [Zhang 2008b]
- methyl (2S,4R)-4-hydroxy-1-(methylsulfonyl)pyrrolidine-2-carboxylate; Homo sapiens [Zhang 2008b]
- methyl (2S,4R)-4-hydroxy-1-(phenylsulfonyl)pyrrolidine-2-carboxylate; Homo sapiens [Zhang 2008b]
- methyl (2S,4R)-4-hydroxy-1-[(4-methylphenyl)sulfonyl]pyrrolidine-2-carboxylate; Homo sapiens [Zhang 2008b]
- methyl (4R)-4-([(2E)-3-(3,4-dihydroxyphenyl)prop-2-enoyl]amino)-1-[(3,4,5-trimethoxyphenyl)carbonyl]-L-prolinate (IC50: 0.9 nM); Homo sapiens [Xu 2005]
- methyl (4R)-4-[[(2E)-3-(3,4-dihydroxyphenyl)prop-2-enoyl]amino]-1-[(3,4,5-trimethoxyphenyl)carbonyl]-L-prolinate; Homo sapiens [Zhang 2008b]
- methyl 2-([[(3S)-2,6-dioxo-3-[[(3,4,5-trimethoxyphenyl)carbonyl]amino]piperidin-1-yl]acetyl]amino)-4-(methylperoxy)-4-oxobutanoate; Homo sapiens [Zhang 2008b]
- methyl 2-chloro-N-[[(3S)-2,6-dioxo-3-[[(3,4,5-trimethoxyphenyl)carbonyl]amino]piperidin-1-yl]acetyl]alaninate; Homo sapiens [Zhang 2008b]
- methyl 6-oxidanyl-6-oxidanylidene-N-[(3,4,5-trimethoxyphenyl)carbonyl]-L-norleucyl-(4R)-4-(benzyloxy)prolinate; Homo sapiens [Zhang 2008b]
- methyl 6-oxidanyl-6-oxidanylidene-N-[(3,4,5-trimethoxyphenyl)carbonyl]-L-norleucyl-L-methioninate; Homo sapiens [Zhang 2008b]
- methyl 6-oxidanyl-6-oxidanylidene-N-[(3,4,5-trimethoxyphenyl)carbonyl]-L-norleucylserinate; Homo sapiens [Zhang 2008b]
- methyl [(3S)-2,6-dioxo-3-[[(3,4,5-trimethoxyphenyl)carbonyl]amino]piperidin-1-yl]acetate; Homo sapiens [Zhang 2008b]
- methyl bestatin; Homo sapiens [Saitoh 2006, Zhang 2008b]
- methyl N-[[(3S)-2,6-dioxo-3-[[(3,4,5-trimethoxyphenyl)carbonyl]amino]piperidin-1-yl]acetyl]-D-phenylalaninate; Homo sapiens [Zhang 2008b]
- methyl N-[[(3S)-2,6-dioxo-3-[[(3,4,5-trimethoxyphenyl)carbonyl]amino]piperidin-1-yl]acetyl]-L-phenylalaninate; Homo sapiens [Zhang 2008b]
- methyl N-[[(3S)-2,6-dioxo-3-[[(3,4,5-trimethoxyphenyl)carbonyl]amino]piperidin-1-yl]acetyl]cysteinate; Homo sapiens [Zhang 2008b]
- methyl N-[[(3S)-2,6-dioxo-3-[[(3,4,5-trimethoxyphenyl)carbonyl]amino]piperidin-1-yl]acetyl]glycinate; Homo sapiens [Zhang 2008b]
- methyl N-[[(3S)-2,6-dioxo-3-[[(3,4,5-trimethoxyphenyl)carbonyl]amino]piperidin-1-yl]acetyl]histidinate; Homo sapiens [Zhang 2008b]
- methyl N-[[(3S)-2,6-dioxo-3-[[(3,4,5-trimethoxyphenyl)carbonyl]amino]piperidin-1-yl]acetyl]isoleucinate; Homo sapiens [Zhang 2008b]
- methyl N-[[(3S)-2,6-dioxo-3-[[(3,4,5-trimethoxyphenyl)carbonyl]amino]piperidin-1-yl]acetyl]leucinate; Homo sapiens [Zhang 2008b]
- methyl N-[[(3S)-2,6-dioxo-3-[[(3,4,5-trimethoxyphenyl)carbonyl]amino]piperidin-1-yl]acetyl]methioninate; Homo sapiens [Zhang 2008b]
- methyl N-[[(3S)-2,6-dioxo-3-[[(3,4,5-trimethoxyphenyl)carbonyl]amino]piperidin-1-yl]acetyl]threoninate; Homo sapiens [Zhang 2008b]
- methyl N-[[(3S)-2,6-dioxo-3-[[(3,4,5-trimethoxyphenyl)carbonyl]amino]piperidin-1-yl]acetyl]tryptophanate; Homo sapiens [Zhang 2008b]
- methyl N-[[(3S)-2,6-dioxo-3-[[(3,4,5-trimethoxyphenyl)carbonyl]amino]piperidin-1-yl]acetyl]tyrosinate; Homo sapiens [Zhang 2008b]
- methyl N-[[(3S)-2,6-dioxo-3-[[(3,4,5-trimethoxyphenyl)carbonyl]amino]piperidin-1-yl]acetyl]valinate; Homo sapiens [Zhang 2008b]
- methyl N2-[[(3S)-2,6-dioxo-3-[[(3,4,5-trimethoxyphenyl)carbonyl]amino]piperidin-1-yl]acetyl]-N5-(nitrocarbamimidoyl)ornithinate; Homo sapiens [Zhang 2008b]
- methyl N2-[[(3S)-2,6-dioxo-3-[[(3,4,5-trimethoxyphenyl)carbonyl]amino]piperidin-1-yl]acetyl]lysinate; Homo sapiens [Zhang 2008b]
- Mg2+; Rattus norvegicus [Wojnarowska 1975]
- Mg2+ (14% inhibition at 1 mM); Brucella melitensis [Contreras-Rodriguez 2003]
- Mg2+ (45.1% inhibition at 1 mM; 54.9% residual activity in the presence of 1 mM); Bos taurus [Migita 2006]
- Mg2+ (50-60% inhibition at 1 mM); Escherichia coli [McCaman 1982]
- Mg2+ (not inhibitory at 0.2 mM); Streptococcus salivarius [Midwinter R.G.; Pritchard 1994]
- Mg2+ (not inhibitory at 1 mM); Homo sapiens [Huang 1997]
- Mg2+ (slight inhibition); Rattus norvegicus, Brucella melitensis [Gray 1977, Contreras-Rodriguez 2006]
- Mn2+; Rattus norvegicus, Homo sapiens [Wojnarowska 1975, Bauvois 2006]
- Mn2+ (16% inhibition at 1 mM); Homo sapiens [Huang 1997]
- Mn2+ (44% inhibition at 1 mM); Rattus norvegicus [Shibata 2016]
- Mn2+ (5% residual activity in the presence of 1 mM; 94.9% inhibition at 1 mM); Bos taurus [Migita 2006]
- Mn2+ (50-60% inhibition at 1 mM); Escherichia coli [McCaman 1982]
- Mn2+ (9% inhibition at 1 mM); Bombyx mori [Shitomi 2006]
- Mn2+ (not inhibitory); Lactococcus lactis [Exterkate 1992]
- Mn2+ (not inhibitory at 0.2 mM); Streptococcus salivarius [Midwinter R.G.; Pritchard 1994]
- Mn2+ (slight inhibition); Rattus norvegicus [Gray 1977]
- morphiceptin; Homo sapiens [Lendeckel 2004]
- MR-387 A; Homo sapiens [Bauvois 2006]
- Mr-387 B; Homo sapiens [Bauvois 2006]
- multiflorin B (32.8% inhibition at 0.03 mM); Homo sapiens [Morikawa 2008a]
- multinoside A (15.3% inhibition at 0.03 mM); Homo sapiens [Morikawa 2008a]
- myricetin (48% inhibition at 0.3 mm); Homo sapiens [Bauvois 2006]
- N-((3S)-1-[2-(hydroxyamino)-2-oxoethyl]-2,6-dioxopiperidin-3-yl)-3,4,5-trimethoxybenzamide; Sus scrofa [Li 2007]
- N-((3S)-1-[2-(methylhistidinyl)-2-oxoethyl]-2,6-dioxopiperidin-3-yl)-3,4,5-trimethoxybenzamide; Sus scrofa [Li 2007]
- N-(1-(2-aminophenyl)-2,6-dioxopiperidin-3-yl)-3,4,5-trimethoxybenzamide; Sus scrofa [Li 2009a]
- N-(4-aminophenyl)-6-hydroxy-6-oxo-N2-[(3,4,5-trimethoxyphenyl)carbonyl]-L-norleucinamide; Homo sapiens [Zhang 2008b]
- N-(4-chlorophenyl)-6-hydroxy-6-oxo-N2-[(3,4,5-trimethoxyphenyl)carbonyl]-L-norleucinamide; Homo sapiens [Zhang 2008b]
- N-[(1-hydroxy-3-methylbutyl)oxyphosphinyl]glycine dilithium salt; Sus scrofa [Grembecka 2003]
- N-[(2R)-2-amino-3-phenylpropyl]-2-[2-[(2,6-dichlorophenyl)amino]phenyl]acetamide hydrochloride; Sus scrofa [Shang 2008b]
- N-[(2R)-2-amino-3-phenylpropyl]-2-phenylacetamide hydrochloride; Sus scrofa [Shang 2008b]
- N-[(2R)-2-amino-3-phenylpropyl]-3,5-dinitrobenzamide hydrochloride; Sus scrofa [Shang 2008b]
- N-[(2R)-2-amino-3-phenylpropyl]-3-phenylpropanamide hydrochloride; Sus scrofa [Shang 2008b]
- N-[(2R)-2-amino-3-phenylpropyl]-4-phenylbutanamide hydrochloride; Sus scrofa [Shang 2008b]
- N-[(2R)-2-amino-3-phenylpropyl]-L-glutamamide hydrochloride; Sus scrofa [Shang 2008b]
- N-[(2S)-2-(([(1R)-1-amino-2-phenylethyl](hydroxy)phosphoryl)methyl)-4-methylpentanoyl]-L-phenylalanine (IC50: 2.3 nM); Homo sapiens [Xu 2005]
- N-[(2S)-3-([(1R)-1-amino-2-phenylethyl](hydroxy)phosphoryl)-2-(biphenyl-4-ylmethyl)propanoyl]-L-alanine (IC50: 5.3 nM); Homo sapiens [Xu 2005]
- N-[(2S)-3-([(1R)-1-amino-2-phenylethyl](hydroxy)phosphoryl)-2-benzylpropanoyl]phenylalanine (IC50: 1.5 nM); Homo sapiens [Xu 2005]
- N-[(2S)-3-([(1R)-1-aminoethyl](hydroxy)phosphoryl)-2-(4-bromobenzyl)propanoyl]-L-alanine (IC50: 1.9 nM); Homo sapiens [Xu 2005]
- N-[(2S)-3-([(1R)-1-aminoethyl](hydroxy)phosphoryl)-2-(biphenyl-4-ylmethyl)propanoyl]alanine (IC50: 2.9 nM); Homo sapiens [Xu 2005]
- N-[(2S)-3-([(R)-amino(phenyl)methyl](hydroxy)phosphoryl)-2-(biphenyl-4-ylmethyl)propanoyl]-L-alanine (IC50: 4.8 nM); Homo sapiens [Xu 2005]
- N-[(2S)-3-([(R)-amino(phenyl)methyl](hydroxy)phosphoryl)-2-(biphenyl-4-ylmethyl)propanoyl]-L-serine (IC50: 4.9 nM); Homo sapiens [Xu 2005]
- N-[(2S)-3-([(R)-amino(phenyl)methyl](hydroxy)phosphoryl)-2-(biphenyl-4-ylmethyl)propanoyl]-L-threonine (IC50: 10.2 nM); Homo sapiens [Xu 2005]
- N-[(2S)-3-([(R)-amino(phenyl)methyl](hydroxy)phosphoryl)-2-(biphenyl-4-ylmethyl)propanoyl]glycine (IC50: 32.8 nM); Homo sapiens [Xu 2005]
- N-[(2S)-3-([(R)-amino(phenyl)methyl](hydroxy)phosphoryl)-2-benzylpropanoyl]-L-phenylalanine (IC50: 4.2 nM); Homo sapiens [Xu 2005]
- N-[(2S,3R)-3-amino-2-hydroxy-4-phenylbutanoyl]benzamide; Homo sapiens [Zhang 2008b]
- N-[(3S)-1-[2-(hydroxyamino)-2-oxoethyl]-2,6-dioxopiperidin-3-yl]-3,4,5-trimethoxybenzamide; Homo sapiens, Sus scrofa [Zhang 2008b, Li 2010]
- N-[5-(4-bromophenyl)-1,3,4-thiadiazol-2-yl]-2-[(phenylacetyl)amino]-glycine amide; Sus scrofa [Li 2008]
- N-[5-(4-bromophenyl)-1,3,4-thiadiazol-2-yl]-2-[(phenylsulfonyl)amino]-glycine amide; Sus scrofa [Li 2008]
- N-[5-(4-chlorophenyl)-1,3,4-thiadiazol-2-yl]-2-[(phenylacetyl)amino]-glycine amide; Sus scrofa [Li 2008]
- N-[5-(4-chlorophenyl)-1,3,4-thiadiazol-2-yl]-2-[(phenylsulfonyl)amino]-glycine amide; Sus scrofa [Li 2008]
- N-[5-(4-fluorophenyl)-1,3,4-thiadiazol-2-yl]-2-[(phenylacetyl)amino]-glycine amide; Sus scrofa [Li 2008]
- N-[5-(4-fluorophenyl)-1,3,4-thiadiazol-2-yl]-2-[(phenylsulfonyl)amino]-glycine amide; Sus scrofa [Li 2008]
- N-[5-(4-methoxyphenyl)-1,3,4-thiadiazol-2-yl]-2-[(phenylacetyl)amino]-glycine amide; Sus scrofa [Li 2008]
- N-[5-(4-methoxyphenyl)-1,3,4-thiadiazol-2-yl]-2-[(phenylsulfonyl)amino]-glycine amide; Sus scrofa [Li 2008]
- N-[5-(4-methylphenyl)-1,3,4-thiadiazol-2-yl]-2-[(phenylacetyl)amino]-glycine amide; Sus scrofa [Li 2008]
- N-[5-(4-methylphenyl)-1,3,4-thiadiazol-2-yl]-2-[(phenylsulfonyl)amino]-glycine amide; Sus scrofa [Li 2008]
- N-[5-(4-nitrophenyl)-1,3,4-thiadiazol-2-yl]-2-[(phenylsulfonyl)amino]-glycine amide; Sus scrofa [Li 2008]
- N-[5-(4-nitrorophenyl)-1,3,4-thiadiazol-2-yl]-2-[(phenylacetyl)amino]-glycine amide; Sus scrofa [Li 2008]
- N-[5-phenyl-1,3,4-thiadiazol-2-yl]-2-[(phenylacetyl)amino]-glycine amide; Sus scrofa [Li 2008]
- N-[5-phenyl-1,3,4-thiadiazol-2-yl]-2-[(phenylsulfonyl)amino]-glycine amide; Sus scrofa [Li 2008]
- N-[[(1-amino-3-phenylpropyl)(hydroxy)phosphoryl]methy]tyrosine; Neisseria meningitidis [Weglarz-Tomczak 2013]
- N-ethylmaleimide (43-58% inhibition at 2 mM); Lactococcus lactis [Exterkate 1992]
- N-hydroxy-2-(2-methylpropyl)-N'-(4-phenylbutyl)propanediamide; Homo sapiens [Zhang 2008b]
- N-hydroxy-2-(naphthalen-2-ylsulfanyl)-acetamide; Homo sapiens [Shim 2008, Zhang 2008b]
- N-hydroxy-2-(naphthalene-2-ylsulfanyl)-acetamide (inhibitor with a metal-chelating hydroxamate group, potent inhibition, anti-angiogenic activity and inhibition of basic fibroblast growth factor-induced invasion of aortic endothelial cells); Bos taurus [Lee 2005]
- N-hydroxy-2-(naphthalene-2-ylsulfanyl)acetamide; Homo sapiens [Bauvois 2006]
- N-{(3S)-1-[2-(hydroxyamino)-2-oxoethyl]-2,6-dioxopiperidin-3-yl}alaninamide; Sus scrofa [Li 2010]
- N-{(3S)-1-[2-(hydroxyamino)-2-oxoethyl]-2,6-dioxopiperidin-3-yl}glycinamide; Sus scrofa [Li 2010]
- N-{(3S)-1-[2-(hydroxyamino)-2-oxoethyl]-2,6-dioxopiperidin-3-yl}isoleucinamide; Sus scrofa [Li 2010]
- N-{(3S)-1-[2-(hydroxyamino)-2-oxoethyl]-2,6-dioxopiperidin-3-yl}leucinamide; Sus scrofa [Li 2010]
- N-{(3S)-1-[2-(hydroxyamino)-2-oxoethyl]-2,6-dioxopiperidin-3-yl}lysinamide; Sus scrofa [Li 2010]
- N-{(3S)-1-[2-(hydroxyamino)-2-oxoethyl]-2,6-dioxopiperidin-3-yl}phenylalaninamide; Sus scrofa [Li 2010]
- N-{(3S)-1-[2-(hydroxyamino)-2-oxoethyl]-2,6-dioxopiperidin-3-yl}tyrosinamide; Sus scrofa [Li 2010]
- N-{(3S)-1-[2-(hydroxyamino)-2-oxoethyl]-2,6-dioxopiperidin-3-yl}valinamide; Sus scrofa [Li 2010]
- N1-[(2R)-2-amino-3-phenylpropyl]-N-(2,4-dichlorobenzoyl)-L-cysteinamide hydrochloride; Homo sapiens [Shang 2009]
- N1-[(2R)-2-amino-3-phenylpropyl]-N-(2,4-dichlorobenzoyl)-L-phenylalaninamide hydrochloride; Homo sapiens [Shang 2009]
- N1-[(2R)-2-amino-3-phenylpropyl]-N-(3,5-dinitrobenzoyl)-L-phenylalaninamide hydrochloride; Homo sapiens [Shang 2009]
- N1-[(2R)-2-amino-3-phenylpropyl]-N-(3-phenylpropanoyl)-L-phenylalaninamide hydrochloride; Homo sapiens [Shang 2009]
- N1-[(2R)-2-amino-3-phenylpropyl]-N-(4-chlorobutanoyl)-L-phenylalaninamide hydrochloride; Homo sapiens [Shang 2009]
- N1-[(2R)-2-amino-3-phenylpropyl]-N-(4-methoxybenzoyl)-L-phenylalaninamide hydrochloride; Homo sapiens [Shang 2009]
- N1-[(2R)-2-amino-3-phenylpropyl]-N-(4-nitrobenzoyl)-Lphenylalaninamide hydrochloride; Homo sapiens [Shang 2009]
- N1-[(2R)-2-amino-3-phenylpropyl]-N-(6-aminohexanoyl)-L-cysteinamide hydrochloride; Homo sapiens [Shang 2009]
- N1-[(2R)-2-amino-3-phenylpropyl]-N-(6-aminohexanoyl)-L-leucinamide hydrochloride; Homo sapiens [Shang 2009]
- N1-[(2R)-2-amino-3-phenylpropyl]-N-(6-aminohexanoyl)-L-phenylalaninamide hydrochloride; Homo sapiens [Shang 2009]
- N4-(2-chlorophenyl)-2-cinnamamido-N1-hydroxysuccinamide; Sus scrofa [Liu 2009a]
- N4-(3-chlorophenyl)-2-cinnamamido-N1-hydroxysuccinamide; Sus scrofa [Liu 2009a]
- N4-(4-chlorophenyl)-2-cinnamamido-N1-hydroxysuccinamide; Sus scrofa [Liu 2009a]
- N4-benzyl-2-cinnamamido-N1-hydroxysuccinamide; Sus scrofa [Liu 2009a]
- N4-butyl-2-cinnamamido-N1-hydroxysuccinamide; Sus scrofa [Liu 2009a]
- N6-[(benzyloxy)carbonyl]-N-hydroxy-N2-(pyrazin-2-ylcarbonyl)-L-lysinamide; Homo sapiens [Zhang 2008b]
- N6-[(benzyloxy)carbonyl]-N-hydroxy-N2-(pyridin-3-ylcarbonyl)-L-lysinamide; Homo sapiens [Zhang 2008b]
- N6-[(benzyloxy)carbonyl]-N-hydroxy-N2-[(2E)-3-phenylprop-2-enoyl]-L-lysinamide; Homo sapiens [Zhang 2008b]
- N6-[(benzyloxy)carbonyl]-N-hydroxy-N2-[(3-nitrophenyl)carbonyl]-L-lysinamide; Homo sapiens [Zhang 2008b]
- N6-[(benzyloxy)carbonyl]-N2-(2,4-dichlorobenzoyl)-L-lysine; Sus scrofa [Wang 2008]
- N6-[(benzyloxy)carbonyl]-N2-(2,4-dichlorobenzoyl)-N1-hydroxy-L-lysinamide; Sus scrofa [Wang 2008]
- N6-[(benzyloxy)carbonyl]-N2-(2-thienylcarbonyl)-L-lysine; Sus scrofa [Wang 2008]
- N6-[(benzyloxy)carbonyl]-N2-(2-thienylcarbonyl)-N1-hydroxy-L-lysinamide; Sus scrofa [Wang 2008]
- N6-[(benzyloxy)carbonyl]-N2-(3-nitrobenzoyl)-L-lysine; Sus scrofa [Wang 2008]
- N6-[(benzyloxy)carbonyl]-N2-(3-nitrobenzoyl)-N1-hydroxy-L-lysinamide; Sus scrofa [Wang 2008]
- N6-[(benzyloxy)carbonyl]-N2-(4-bromobenzoyl)-L-lysine; Sus scrofa [Wang 2008]
- N6-[(benzyloxy)carbonyl]-N2-(4-bromobenzoyl)-N1-hydroxy-L-lysinamide; Sus scrofa [Wang 2008]
- N6-[(benzyloxy)carbonyl]-N2-(4-nitrobenzoyl)-L-lysine; Sus scrofa [Wang 2008]
- N6-[(benzyloxy)carbonyl]-N2-(4-nitrobenzoyl)-N1-hydroxy-L-lysinamide; Sus scrofa [Wang 2008]
- N6-[(benzyloxy)carbonyl]-N2-(pyrazin-2-ylcarbonyl)-L-lysine; Sus scrofa, Homo sapiens [Wang 2008, Zhang 2008b]
- N6-[(benzyloxy)carbonyl]-N2-(pyrazin-2-ylcarbonyl)-N1-hydroxy-L-lysinamide; Sus scrofa [Wang 2008]
- N6-[(benzyloxy)carbonyl]-N2-(pyridin-3-ylcarbonyl)-L-lysine; Sus scrofa, Homo sapiens [Wang 2008, Zhang 2008b]
- N6-[(benzyloxy)carbonyl]-N2-(pyridin-3-ylcarbonyl)-N1-hydroxy-L-lysinamide; Sus scrofa [Wang 2008]
- N6-[(benzyloxy)carbonyl]-N2-2-furoyl-L-lysine; Sus scrofa [Wang 2008]
- N6-[(benzyloxy)carbonyl]-N2-2-furoyl-N1-hydroxy-L-lysinamide; Sus scrofa [Wang 2008]
- N6-[(benzyloxy)carbonyl]-N2-[(2,4-dichlorophenyl)carbonyl]-L-lysine; Homo sapiens [Zhang 2008b]
- N6-[(benzyloxy)carbonyl]-N2-[(2,4-dichlorophenyl)carbonyl]-N-hydroxy-L-lysinamide; Homo sapiens [Zhang 2008b]
- N6-[(benzyloxy)carbonyl]-N2-[(2E)-3-phenylprop-2-enoyl]-L-lysine; Homo sapiens [Zhang 2008b]
- N6-[(benzyloxy)carbonyl]-N2-[(3-nitrophenyl)carbonyl]-L-lysine; Homo sapiens [Zhang 2008b]
- N6-[(benzyloxy)carbonyl]-N2-[(4-bromophenyl)carbonyl]-L-lysine; Homo sapiens [Zhang 2008b]
- N6-[(benzyloxy)carbonyl]-N2-[(4-bromophenyl)carbonyl]-N-hydroxy-L-lysinamide; Homo sapiens [Zhang 2008b]
- N6-[(benzyloxy)carbonyl]-N2-cinnamoyl-L-lysine; Sus scrofa [Wang 2008]
- N6-[(benzyloxy)carbonyl]-N2-cinnamoyl-N1-hydroxy-L-lysinamide; Sus scrofa [Wang 2008]
- N6-[(benzyloxy)carbonyl]-N2-isonicotinoyl-L-lysine; Sus scrofa [Wang 2008]
- N6-[(benzyloxy)carbonyl]-N2-isonicotinoyl-N1-hydroxy-L-lysinamide; Sus scrofa [Wang 2008]
- NaN3; Homo sapiens [Bauvois 2006]
- NEM; Homo sapiens [Bauvois 2006]
- Ni2+; Homo sapiens [Bauvois 2006]
- Ni2+ (71% inhibition at 1 mM); Rattus norvegicus [Shibata 2016]
- o-phenanthroline (1 mM, no residual activity); Rattus norvegicus [Shibata 2016]
- PAQ-22; Homo sapiens [Thielitz 2004]
- PAQ-22 (IC50: 0.00029 mM, kidney enzyme); Homo sapiens [Lendeckel 2004]
- pasmmaplin A; Sus scrofa [Wang 2008]
- PC-18 (inhibition of enzyme in angiotensin type 1 receptor-blocked rats augments the natriuretic response to angiotensin III); Rattus norvegicus [Padia 2007]
- PC18; Homo sapiens [Bauvois 2006]
- PC18 (selective APN inhibitor); Homo sapiens [Iturrioz 2004]
- pefabloc (1 mM, 45% residual activity); Streptomyces sp. [Hatanaka 2007]
- pefabloc (40% inhibition at 0.005 mM); Brucella melitensis [Contreras-Rodriguez 2003]
- pepstatin; Escherichia coli [Bhosale 2010]
- pepstatin (slight inhibition); Brucella melitensis [Contreras-Rodriguez 2006]
- pepstatin A (22.3% inhibition at 1 mM; 77.7% residual activity in the presence of 1 mM); Bos taurus [Migita 2006]

References:
[Luciani 1998] Luciani, N.; Marie-Claire, C.; Ruffet, E.; Beaumont, A.; Roques, B.P.; Fournie-Zaluski, M.C. Characterization of Glu350 as a critical residue involved in the N-terminal amine binding site of aminopeptidase N (EC 3.4.11.2): insights into its mechanism of action (1998), Biochemistry, 37, 686-692.
[Lalu 1986] Lalu, K.; Lampelo, S.; Vanha-Perttula, T. Characterization of three aminopeptidases purified from maternal serum (1986), Biochim. Biophys. Acta, 873, 190-197.
[Exterkate 1992] Exterkate, F.A.; De Jong.M.; De Veer G.J.C.M.; Baankreis, R. Location and characterization of aminopeptidase N in Lactococcus lactis subsp. cremoris HP (1992), Appl. Microbiol. Biotechnol., 37, 46-54.
[Midwinter R.G.; Pritchard 1994] Midwinter R.G.; Pritchard, G.G. Aminopeptidase N from Streptococcus salivarius subsp. thermophilus NCDO 573: purification and properties (1994), J. Appl. Bacteriol., 77, 288-295.
[Huang 1997] Huang, K.; Takahara, S.; Kinouchi, T.; Takeyama, M.; Ishida, T.; Ueyama, H.; Nishi, K.; Ohkubo, I. Alanyl aminopeptidase from human seminal plasma: purification, characterization, and immunohistochemical localization in the male genital tract (1997), J. Biochem., 122, 779-787.
[McClellan 1980] McClellan, J.B.; Garner, C.W. Purification and properties of human intestine alanine aminopeptidase (1980), Biochim. Biophys. Acta, 613, 160-167.
[Gray 1977] Gray, G.M.; Santiago, N.A. Intestinal surface amino-oligopeptidases. I. Isolation of two weight isomers and their subunits from rat brush border (1977), J. Biol. Chem., 252, 4922-4928.
[Tokioka-Terao 1984] Tokioka-Terao, M.; Hiwada, K.; Kokubu, T. Purification and characterization of aminopeptidase N from human plasma (1984), Enzyme, 32, 65-75.
[Wojnarowska 1975] Wojnarowska, F.; Gray, G.M. Intestinal surface peptide hydrolases: identification and characterization of three enzymes from rat brush border (1975), Biochim. Biophys. Acta, 403, 147-160.
[Yoshimoto 1988] Yoshimoto, T.; Tamesa, Y.; Gushi, K.; Murayama, N.; Tsuru, D. An aminopeptidase N from Escherichia coli HB1010: Purification and demonstration that the enzyme possesses arylamidase and peptidase activities (1988), Agric. Biol. Chem., 52, 217-225.
[McCaman 1982] McCaman, M.T.; Villarejo, M.R. Structured and catalytic properties of peptidase N from Escherichia coli K-12 (1982), Arch. Biochem. Biophys., 213, 384-394.
[Contreras-Rodriguez 2003] Contreras-Rodriguez, A.; Ramirez-Zavala, B.; Contreras, A.; Schurig, G.G.; Sriranganathan, N.; Lopez-Merino, A. Purification and characterization of an immunogenic aminopeptidase of Brucella melitensis (2003), Infect. Immun., 71, 5238-5244.
[Grembecka 2003] Grembecka, J.; Mucha, A.; Cierpicki, T.; Kafarski, P. The most potent organophosphorus inhibitors of leucine aminopeptidase. Structure-based design, chemistry, and activity (2003), J. Med. Chem., 46, 2641-2655.
[Bauvois 2003] Bauvois, B.; Puiffe, M.L.; Bongui, J.B.; Paillat, S.; Monneret, C.; Dauzonne, D. Synthesis and biological evaluation of novel flavone-8-acetic acid derivatives as reversible inhibitors of aminopeptidase N/CD13 (2003), J. Med. Chem., 46, 3900-3913.
[Lendeckel 2004] Lendeckel, U.; Bukowska, A.; Laettig, J.H.; Brandt, W. Alanyl-aminopeptidases in human T cells. Structures and functions (2004), Aminopeptidases in Biology and Disease (Hooper, N. M. ; Lendechel, U. , eds. ), 2, 201-227.
[Iturrioz 2004] Iturrioz, X.; Reaux-Le Goazigo, A.; Llorens-Cortes, C. Aminopeptidase inhibitors as anti-hypertensive drugs (2004), Aminopeptidases in Biology and Disease (Hooper, N. M. ; Lendechel, U. , eds. ), 2, 229-250.
[Thielitz 2004] Thielitz, A.; Bukowska, A.; Wolke, C.; Vetter, R.; Lendeckel, U.; Wrenger, S.; Hashimoto, Y.; Ansorge, S.; Gollnick, H.; Reinhold, D. Identification of extra- and intracellular alanyl aminopeptidases as new targets to modulate keratinocyte growth and differentiation (2004), Biochem. Biophys. Res. Commun., 321, 795-801.
[Saitoh 2006] Saitoh, Y.; Koizumi, K.; Minami, T.; Sekine, K.; Sakurai, H.; Saiki, I. A derivative of aminopeptidase inhibitor (BE15) has a dual inhibitory effect of invasion and motility on tumor and endothelial cells (2006), Biol. Pharm. Bull., 29, 709-712.
[Lee 2005] Lee, J.; Shim, J.S.; Jung, S.A.; Lee, S.T.; Kwon, H.J. N-hydroxy-2-(naphthalene-2-ylsulfanyl)-acetamide, a novel hydroxamic acid-based inhibitor of aminopeptidase N and its anti-angiogenic activity (2005), Bioorg. Med. Chem. Lett., 15, 181-183.
[Migita 2006] Migita, K.; Nishimura, T. Purification and characterization of a Cl--activated aminopeptidase from bovine skeletal muscle (2006), Biosci. Biotechnol. Biochem., 70, 1110-1117.
[Xu 2005] Xu, W.; Li, Q. Progress in the development of aminopeptidase N (APN/CD13) inhibitors (2005), Curr. Med. Chem., 5, 281-301.
[Turner 2004] Turner, A.J. Membrane alanyl aminopeptidase (2004), Handbook of Proteolytic Enzymes (Barrett, J. ; Rawlings, N. D. ; Woessner, J. F. , eds. ), 1, 289-294.
[Shitomi 2006] Shitomi, Y.; Hayakawa, T.; Hossain, D.M.; Higuchi, M.; Miyamoto, K.; Nakanishi, K.; Sato, R.; Hori, H. A novel 96-kDa aminopeptidase localized on epithelial cell membranes of Bombyx mori midgut, which binds to Cry1Ac toxin of Bacillus thuringiensis (2006), J. Biochem., 139, 223-233.
[Bauvois 2006] Bauvois, B.; Dauzonne, D. Aminopeptidase-N/CD13 (EC 3.4.11.2) inhibitors: chemistry, biological evaluations, and therapeutic prospects (2006), Med. Res. Rev., 26, 88-130.
[Masler 2004] Masler, E.P. Comparison of alanine aminopeptidase activities in Heterodera glycines and Caenorhabditis elegans (2004), Nematology, 6, 223-229.
[Krstanovic 2006] Krstanovic, M.; Brgles, M.; Halassy, B.; Frkanec, R.; Vrdoljak, A.; Branovic, K.; Tomasic, J.; Benedetti, F. Purification and characterization of L,(L/D)-aminopeptidase from guinea pig serum (2006), Prep. Biochem. Biotechnol., 36, 175-195.
[Albrecht 2006] Albrecht, S.; Defoin, A.; Salomon, E.; Tarnus, C.; Wetterholm, A.; Haeggstroem, J.Z. Synthesis and structure activity relationships of novel non-peptidic metallo-aminopeptidase inhibitors (2006), Bioorg. Med. Chem., 14, 7241-7257.
[Hatanaka 2007] Hatanaka, T.; Arima, J.; Uraji, M.; Uesugi, Y.; Iwabuchi, M. Characterization, cloning, sequencing, and expression of an aminopeptidase N from Streptomyces sp. TH-4 (2007), Appl. Microbiol. Biotechnol., 74, 347-356.
[Li 2007] Li, Q.; Fang, H.; Xu, W. Novel 3-galloylamido-N-substituted-2,6-piperidinedione-N-acetamide peptidomimetics as metalloproteinase inhibitors (2007), Bioorg. Med. Chem. Lett., 17, 2935-2938.
[Demaegdt 2006] Demaegdt, H.; Lenaerts, P.J.; Swales, J.; De Backer, J.P.; Laeremans, H.; Le, M.T.; Kersemans, K.; Vogel, L.K.; Michotte, Y.; Vanderheyden, P.; Vauquelin, G. Angiotensin AT4 receptor ligand interaction with cystinyl aminopeptidase and aminopeptidase N: [125I]angiotensin IV only binds to the cystinyl aminopeptidase apo-enzyme (2006), Eur. J. Pharmacol., 546, 19-27.
[Contreras-Rodriguez 2006] Contreras-Rodriguez, A.; Seleem, M.N.; Schurig, G.G.; Sriranganathan, N.; Boyle, S.M.; Lopez-Merino, A. Cloning, expression and characterization of immunogenic aminopeptidase N from Brucella melitensis (2006), FEMS Immunol. Med. Microbiol., 48, 252-256.
[Padia 2007] Padia, S.H.; Kemp, B.A.; Howell, N.L.; Siragy, H.M.; Fournie-Zaluski, M.C.; Roques, B.P.; Carey, R.M. Intrarenal aminopeptidase N inhibition augments natriuretic responses to angiotensin III in angiotensin type 1 receptor-blocked rats (2007), Hypertension, 49, 625-630.
[Axen 2007] Axen, A.; Andersson, H.; Lindeberg, G.; Roennholm, H.; Kortesmaa, J.; Demaegdt, H.; Vauquelin, G.; Karlen, A.; Hallberg, M. Small potent ligands to the insulin-regulated aminopeptidase (IRAP)/AT(4) receptor (2007), J. Pept. Sci., 13, 434-444.
[Gera 2006] Gera, L.; Fortin, J.; Adam, A.; Stewart, J.M.; Marceau, F. Discovery of a dual-function peptide that combines aminopeptidase N inhibition and kinin B1 receptor antagonism (2006), J. Pharmacol. Exp. Ther., 317, 300-308.
[Li 2008] Li, S.H.; Li, G.; Huang, H.M.; Xiong, F.; Liu, C.M.; Tu, G.G. The synthesis and preliminary activity assay in vitro of peptide-like derivatives as APN inhibitors (2008), Arch. Pharm. Res., 31, 1231-1239.
[Shim 2008] Shim, J.S.; Park, H.M.; Lee, J.; Kwon, H.J. Global and focused transcriptional profiling of small molecule aminopeptidase N inhibitor reveals its mechanism of angiogenesis inhibition (2008), Biochem. Biophys. Res. Commun., 371, 99-103.
[Wang 2008] Wang, Q.; Chen, M.; Zhu, H.; Zhang, J.; Fang, H.; Wang, B.; Xu, W. Design, synthesis, and QSAR studies of novel lysine derives as amino-peptidase N/CD13 inhibitors (2008), Bioorg. Med. Chem., 16, 5473-5481.
[Shang 2008b] Shang, L.; Wang, Q.; Fang, H.; Mu, J.; Wang, X.; Yuan, Y.; Wang, B.; Xu, W. Novel 3-phenylpropane-1,2-diamine derivates as inhibitors of aminopeptidase N (APN) (2008), Bioorg. Med. Chem., 16, 9984-9990.
[Shang 2009] Shang, L.; Fang, H.; Zhu, H.; Wang, X.; Wang, Q.; Mu, J.; Wang, B.; Kishioka, S.; Xu, W. Design, synthesis and SAR studies of tripeptide analogs with the scaffold 3-phenylpropane-1,2-diamine as aminopeptidase N/CD13 inhibitors (2009), Bioorg. Med. Chem., 17, 2775-2784.
[Li 2009a] Li, X.; Wang, J.; Li, J.; Wu, J.; Li, Y.; Zhu, H.; Fan, R.; Xu, W. Novel aminopeptidase N inhibitors derived from antineoplaston AS2-5 (Part I) (2009), Bioorg. Med. Chem., 17, 3053-3060.
[Morikawa 2009] Morikawa, T.; Xie, H.; Wang, T.; Matsuda, H.; Yoshikawa, M. Acylated flavonol bisdesmosides, sinocrassosides A3-A7 and B3, with aminopeptidase N inhibitory activity from Sinocrassula indica (2009), Chem. Biodivers., 6, 411-420.
[Morikawa 2008a] Morikawa, T.; Xie, H.; Wang, T.; Matsuda, H.; Yoshikawa, M. Bioactive constituents from Chinese natural medicines. XXXII. aminopeptidase N and aldose reductase inhibitors from Sinocrassula indica: structures of sinocrassosides B4, B5, C1, and D1-D3 (2008), Chem. Pharm. Bull., 56, 1438-1444.
[Morikawa 2008b] Morikawa, T.; Funakoshi, K.; Ninomiya, K.; Yasuda, D.; Miyagawa, K.; Matsuda, H.; Yoshikawa, M. Medicinal foodstuffs. XXXIV. Structures of new prenylchalcones and prenylflavanones with TNF-alpha and aminopeptidase N inhibitory activities from Boesenbergia rotunda (2008), Chem. Pharm. Bull., 56, 956-962.
[Zhang 2008b] Zhang, X.; Xu, W. Aminopeptidase N (APN/CD13) as a target for anti-cancer agent design (2008), Curr. Med. Chem., 15, 2850-2865.
[Lukaszuk 2008] Lukaszuk, A.; Demaegdt, H.; Szemenyei, E.; Toth, G.; Tymecka, D.; Misicka, A.; Karoyan, P.; Vanderheyden, P.; Vauquelin, G.; Tourwe, D. Beta-homo-amino acid scan of angiotensin IV (2008), J. Med. Chem., 51, 2291-2296.
[Mina-Osorio 2008] Mina-Osorio, P. The moonlighting enzyme CD13: old and new functions to target (2008), Trends Mol. Med., 14, 361-371.
[Bhosale 2010] Bhosale, M.; Pande, S.; Kumar, A.; Kairamkonda, S.; Nandi, D. Characterization of two M17 family members in Escherichia coli, Peptidase A and Peptidase B (2010), Biochem. Biophys. Res. Commun., 395, 76-81.
[Liu 2009a] Liu, Y.; Shang, L.; Fang, H.; Zhu, H.; Mu, J.; Wang, Q.; Wang, X.; Yuan, Y.; Xu, W. Design, synthesis, and preliminary studies of the activity of novel derivatives of N-cinnamoyl-L-aspartic acid as inhibitors of aminopeptidase N/CD13 (2009), Bioorg. Med. Chem., 17, 7398-7404.
[Grzywa 2010b] Grzywa, R.; Sokol, A.M.; Sienczyk, M.; Radziszewicz, M.; Kosciolek, B.; Carty, M.P.; Oleksyszyn, J. New aromatic monoesters of alpha-aminoaralkylphosphonic acids as inhibitors of aminopeptidase N/CD13 (2010), Bioorg. Med. Chem., 18, 2930-2936.
[Li 2010] Li, Q.; Fang, H.; Wang, X.; Xu, W. Novel cyclic-imide peptidomimetics as aminopeptidase N inhibitors. Structure-based design, chemistry and activity evaluation. II (2010), Eur. J. Med. Chem., 45, 1618-1626.
[Weglarz-Tomczak 2013] Weglarz-Tomczak, E.; Poreba, M.; Byzia, A.; Berlicki, L.; Nocek, B.; Mulligan, R.; Joachimiak, A.; Drag, M.; Mucha, A. An integrated approach to the ligand binding specificity of Neisseria meningitidis M1 alanine aminopeptidase by fluorogenic substrate profiling, inhibitory studies and molecular modeling (2013), Biochimie, 95, 419-428.
[Shibata 2016] Shibata, M.; Koike, M.; Kusumi, S.; Sato, N.; Uchiyama, Y. A specific tripeptidyl substrate for tripeptidyl peptidase activity is effectively hydrolyzed by alanyl aminopeptidase/aminopeptidase N/CD13 in the rat kidney (2016), Arch. Histol. Cytol., 76, 1-8 .